(4S,5E,7Z,10Z,13Z,15E,17S,19Z)-4-hydroperoxy-17-hydroxydocosa-5,7,10,13,15,19-hexaenoate (cpd33567) in ModelSEED biochemistry

formula C22H31O5, charge -1, mass 375.484; SMILES CC/C=C\C[C@H](O)/C=C/C=C\C/C=C\C/C=C\C=C\[C@H](CCC(=O)[O-])OO; InChIKey ZKUDWLWHTKEJGJ-OSKNXYPTSA-M

Synonyms: (4S,17S)-17-hydroxy-4-hydroperoxydocosahexaenoate; 4S-hydroperoxy,17S-hydroxy-docosahexaenoate

MetaCyc CPD66-77

Formed in:
- O2 + (4Z,7Z,10Z,13Z,15E,17S,19Z)-17-hydroxydocosa-4,7,10,13,15,19-hexaenoate => (4S,5E,7Z,10Z,13Z,15E,17S,19Z)-4-hydroperoxy-17-hydroxydocosa-5,7,10,13,15,19-hexaenoate (rxn48019)
Consumed in:
- (4S,5E,7Z,10Z,13Z,15E,17S,19Z)-4-hydroperoxy-17-hydroxydocosa-5,7,10,13,15,19-hexaenoate => H2O + 4(5)-epoxy-17S-hydroxy-docosahexaenoate (rxn45697)